Pathway: gluconeogenesis
Organism: Ovis aries (Sheep)

Class: Carbohydrate biosynthesis

Member: Fructose-bisphosphate aldolase B, gene ALDOB, UniProt P52210, EC 4.1.2.13
  beta-D-fructose 1,6-bisphosphate <=> D-glyceraldehyde 3-phosphate + dihydroxyacetone phosphate [RHEA:14729]
  beta-D-fructose 1-phosphate <=> D-glyceraldehyde + dihydroxyacetone phosphate [RHEA:30851]
  Location: Cytoplasm, cytosol. Cytoplasm, cytoskeleton, microtubule organizing center, centrosome, centriolar satellite
  Function: Catalyzes the aldol cleavage of fructose 1,6-biphosphate to form two triosephosphates dihydroxyacetone phosphate and D-glyceraldehyde 3-phosphate in glycolysis as well as the reverse stereospecific aldol addition reaction in gluconeogenesis. In fructolysis, metabolizes fructose 1-phosphate derived from the phosphorylation of dietary fructose by fructokinase into dihydroxyacetone phosphate and D-glyceraldehyde (By similarity). Acts as an adapter independently of its enzymatic activity, exerts a tumor suppressor role by stabilizing the ternary complex with G6PD and TP53 to inhibit G6PD activity and keep oxidative pentose phosphate metabolism in check (By similarity).
  Evidence for the pathway: by similarity
Member: Fructose-1,6-bisphosphatase 1, gene FBP1, UniProt P09199, EC 3.1.3.11
  beta-D-fructose 1,6-bisphosphate + H2O = beta-D-fructose 6-phosphate + phosphate [RHEA:11064]
  Cofactors: Mg(2+)
  Regulation: Subject to complex allosteric regulation. The enzyme can assume an active R-state, or an inactive T-state. Intermediate conformations may exist. AMP acts as an allosteric inhibitor. AMP binding affects the turnover of bound substrate and not the affinity for substrate. Fructose 2,6-bisphosphate acts as a competitive inhibitor. Fructose 2,6-bisphosphate and AMP have synergistic effects (By similarity).
